Candidate Homo sapiens genes, from OCR of the figure and alias matching: SQLE, FASN, ACLY, HMGCR, MIR513C, MIR3163

Caption: Representation of the steps in the lipogenesis cycle, cholesterol and glutamine regulated by ncRNAs in reprogramed BC. ncRNAs can modulate the molecules of lipids and cholesterol by regulating of the expression ACLY, ACC, HMGCS, HMGCR and SQLE enzymes. Moreover, ncRNAs induced their regulatory role on the conversation of glutamine to glutamate pathway via downregulation of glutaminases enzyme. The enzymes that are downregulated by ncRNAs are shown by the red arrow, whereas the upregulation effect of ncRNAs is illustrated by the green arrow. ACLY, ATP citrate lyase; ACC, Acetyl-CoA carboxylase; FASN, Fatty Acid Synthase; HMGCS, hydroxymethylglutaryl-CoA synthase; HMGCR, 3-Hydroxy-3-Methylglutaryl-CoA Reductase; SQLE, Squalene Epoxidase.
Paper: Metabolic Pathways in Breast Cancer Reprograming: An Insight to Non-Coding RNAs. Fereydoon Abedi-Gaballu, et al. Cells. 2022 Oct;11(19):2973. PMC9563138, F2
Pathway figure: Metabolic Pathways in Breast Cancer Reprograming: An Insight to Non-Coding RNAs
